Regulated entity: histidine
Type: small molecule
Organism: Homo sapiens
Identifier: CHEBI:27570

Curated causal relations that act on it:
1. HARS1 (Histidine--tRNA ligase, cytoplasmic) down-regulates the quantity of histidine (small molecule) by chemical modification.
  Evidence (PMID 10430027; Homo sapiens): Histidyl-tRNA synthetase (HisRS) is responsible for the synthesis of histidyl-transfer RNA, which is essential for the incorporation of histidine into proteins. This amino acid has uniquely moderate basic properties and is an important group in many catalytic functions of enzymes.